Caption: Schematic diagram of the purinergic signaling complex. Once released into the extracellular environment, through channels or other extrusion systems, ATP exerts its extracellular effects by binding P2 receptors (P2X and P2Y). ATP is degraded by the nucleotidases CD39 and CD73, leading to the sequential dephosphorylation of ATP to ADP and AMP and subsequent generation of the bioactive metabolite adenosine, which activates P1 (A1, A2A, A2B, and A3) receptors. The CD38-CD203a (ectonucleotide pyrophosphatase/phosphodiesterase 3) enzyme axis on the cell surface, operating independently or in synergy with the conventional CD39/CD73 pathway, also contributes to the generation of the adenosine. Several cell types are endowed with nucleoside transporters (NT) and adenosine deaminase, which mediate the uptake or deamination of extracellular adenosine, respectively, thus actively participating in the termination of adenosine signaling. ADP, adenosine diphosphate; ADPR, ADP-ribose; AMP, adenosine monophosphate; ATP, adenosine triphosphate; NAD+, nicotinamide adenine dinucleotide.
Paper: The Purinergic System as a Pharmacological Target for the Treatment of Immune-Mediated Inflammatory Diseases. Luca Antonioli, et al. Pharmacol Rev. 2019 Jul;71(3):345-382. PMC6592405, F1
Pathway figure: Purinergic signaling complex
